Irani2015 - Genome-scale metabolic model of P.pastoris N-glycosylation (BioModels BIOMD0000001096): Tyrosine metabolism
Organism: Komagataella pastoris
5 reactions and 2 genes.

reaction | equation | compartment | EC | gene rule | PMID
r102: 4-Hydroxyphenylpyruvate:oxygen oxidoreductase | Oxygen_O2 + 3-(4-Hydroxyphenyl)pyruvate_C9H8O4 => CO2_CO2 + Homogentisate_C8H8O4 | cytosol | - | PAS_chr4_0335 | -
r103: Homogentisate:oxygen 1,2-oxidoreductase (decyclizing) | Oxygen_O2 + Homogentisate_C8H8O4 <=> 4-Maleylacetoacetate_C8H8O6 | cytosol | - | - | -
r977: 4-Maleylacetoacetate cis-trans-isomerase | 4-Maleylacetoacetate_C8H8O6 <=> 4-Fumarylacetoacetate_C8H8O6 | cytosol | - | - | -
r845: 4-fumarylacetoacetate fumarylhydrolase | H2O_H2O + 4-Fumarylacetoacetate_C8H8O6 => Fumarate_C4H4O4 + Acetoacetate_C4H6O3 | cytosol | - | PAS_chr1-1_0164 | -
r118: 4-hydroxyphenylacetate,NADH:oxygen oxidoreductase | NADH_C21H29N7O14P2 + H+_H + Oxygen_O2 + 4-Hydroxyphenylacetate_C8H8O3 => H2O_H2O + NAD+_C21H27N7O14P2 + Homogentisate_C8H8O4 | cytosol | - | - | -